Variant: DLL4 mutation
KEGG variant 54567v1, Homo sapiens
Type: Loss of function
Gene: DLL4  delta-like protein 4 precursor

[Variations]
* mutations; OmimVar: 605185

[Networks]
* NOTCH signaling (nt06511)

[Diseases]
* Adams-Oliver syndrome (H01413)

[References]
* Zhou B et al. Notch signaling pathway: architecture, disease, and therapeutics. Signal Transduct Target Ther 7:95 (2022) PMID:35332121
